GH3_Katp.ode (SBML model, repository matthiaskoenig/sbmlutils)

XPP model
This model was converted from XPP ode format to SBML using sbmlutils-0.1.5a6.
#Simulation of pituitary GH(3) cells, firing of action potentials with three slow variable #IK(erg) was incorporated. gkatp channels were regulated. # Wu SN and Chang HD, Diethyl pyrocarbonate, a histidine-modifying agent, # directly stimulate activity of ATP-sensitive potassium channels in pituitary GH(3) cells. # Biochem Pharmacol 2005 Dec 19; [Epub ahead of print].
#units: V=mV; t=ms; g=pS; I=fA #Reference: Bertram and Sherman. #Calcium-based model for pituitary GH3 cells # #Ica- calcium current #Ik- delayed rectifier K+ current #Ik(Ca)- Ca2+ dependent K+ current #Ik(ATP)- nucleotide-sensitive K+ current #Iir- erg-like K+ current #c - cytosolic free Ca2+ concentration #cer - ER Ca2+ concentration
#initial conditions init v=-60.0, c=0.10, n=0.01, cer=100, a=0.46, nIR=0.008, rIR=0.282
#parameters par gca=1000, gkca=900, gk=1400, gir=5 par vca=50, vk=-75, vir=-75, cm=5300 par taun=16, alpha=4.5e-6 par fcyt=0.01, kpmca=0.2, kd=0.3 par vn=-16, vm=-20, sn=5, sm=12 par kserca=0.4, dact=0.35, dinact=0.4 par fer=0.01, pleak=0.0005, dip3=0.5, vcytver=5 par ip3=0, sa=0.1, r=0.14 taua=300000 par tstim=3e4
gkatp=if(t<tstim)then(500)else(530)
# Iir parameters alphaIRn(v) = 0.09/(1+exp(0.11*(v+100))) betaIRn(v) = 0.00035*exp(0.07*(v+25)) nIRinf(v) = 1/(1+betaIRn(v)/alphaIRn(v)) tauIRn(v) = 1/(alphaIRn(v) + betaIRn(v))
alphaIRr(v) = 30/(1+exp(0.04*(v+230))) betaIRr(v) = 0.15/(1+exp(-0.05*(v+120))) rIRinf(v) = 1/(1+betaIRr(v)/alphaIRr(v)) tauIRr(v) = 1/(alphaIRr(v) + betaIRr(v))
#Iir activation and inactivation functions nIR' = (nIRinf(v) - nIR)/tauIRn(v) rIR' = (rIRinf(v) - rIR)/tauIRr(v)
# ionic currents ica(v)=gca*minf(v)*(v-vca) ik(v)=gk*n*(v-vk) ikca(v)=gkca*w*(v-vk) ikatp(v)=gkatp*a*(v-vk) iir(v)=gir*nIR*rIR*(v-vir)
#activation functions minf(v)=1.0/(1.0+exp((vm-v)/sm)) ninf(v)=1.0/(1.0+exp((vn-v)/sn)) ainf(c)=1.0/(1.0+exp((r-c)/sa))
#fraction of K(Ca) channels activated by cytosolic Ca2+ w=c^5/(c^5+kd^5)
#flux of Ca2+ through the membrane jmem=-(alpha*Ica(v)+kpmca*c)
#Ca2+ influx into the ER via SERCA jserca=kserca*c
#efflux out of the ER has two components # 1. Ca2+ leak is proportional to gradient between Ca2+ and ER jleak=pleak*(cer-c)
# 2. Ca2+ efflux through the IP3R jip3=oinf*(cer-c)
#fraction of open channels oinf=(c/(dact+c))*(ip3/(dip3+ip3))*(dinact/(dinact+c))
#net Ca2+ efflux from the ER jer=jleak+jip3-jserca
#differential equations v'=-(ica(v)+ik(v)+ikca(v)+ikatp(v)+iir(v))/cm n'=(ninf(v)-n)/taun c'=fcyt*(jmem+jer) cer'=-fer*(vcytver)*jer a'=(ainf(c)-a)/taua
aux tsec=t/1000.0
@ meth=cvode, dtmax=1, dt=2, total=8e4, maxstor=80000 @ bounds=1000, xp=tsec, yp=v, toler=1.0e-7, atoler=1.0e-7 @ xlo=0, xhi=80, ylo=-80, yhi=5
done
This file has been produced by sbmlutils.
Copyright © 2017 Matthias Koenig
Redistribution and use of any part of this model, with or without modification, are permitted provided that the following conditions are met:
Redistributions of this SBML file must retain the above copyright notice, this list of conditions and the following disclaimer.
Redistributions in a different form must reproduce the above copyright notice, this list of conditions and the following disclaimer in the documentation and/or other materials provided with the distribution.


Rules and equations
- d(nir)/dt = (nirinf(v) - nir) / tauirn(v)
- d(rir)/dt = (ririnf(v) - rir) / tauirr(v)
- d(v)/dt = (-(ica(v, gca, sm, vca, vm) + ik(v, gk, n, vk) + ikca(v, gkca, vk, w) + ikatp(v, a, gkatp, vk) + iir(v, gir, nir, rir, vir))) / cm
- d(n)/dt = (ninf(v, sn, vn) - n) / taun
- d(c)/dt = fcyt * (jmem + jer)
- d(cer)/dt = (-fer) * vcytver * jer
- d(a)/dt = (ainf(c, r, sa) - a) / taua
- gkatp = {500 if t < tstim; otherwise 530}
- w = c^5 / (c^5 + kd^5)
- jmem = -(alpha * ica(v, gca, sm, vca, vm) + kpmca * c)
- jserca = kserca * c
- jleak = pleak * (cer - c)
- jip3 = oinf * (cer - c)
- oinf = c / (dact + c) * ip3 / (dip3 + ip3) * dinact / (dinact + c)
- jer = jleak + jip3 - jserca
- tsec = t / 1000
- t = time

Functions
- max(x, y) = {x if x > y; otherwise y}
- min(x, y) = {x if x < y; otherwise y}
- heav(x) = {0 if x < 0; 0.5 if x = 0; 1 if x > 0; otherwise 0}
- mod(x, y) = {x - y * ceiling(x / y) if x < 0 xor y < 0; otherwise x - y * floor(x / y)}
- alphairn(v) = 0.09 / (1 + exp(0.11 * (v + 100)))
- betairn(v) = 0.00035 * exp(0.07 * (v + 25))
- nirinf(v) = 1 / (1 + betairn(v) / alphairn(v))
- tauirn(v) = 1 / (alphairn(v) + betairn(v))
- alphairr(v) = 30 / (1 + exp(0.04 * (v + 230)))
- betairr(v) = 0.15 / (1 + exp((-0.05) * (v + 120)))
- ririnf(v) = 1 / (1 + betairr(v) / alphairr(v))
- tauirr(v) = 1 / (alphairr(v) + betairr(v))
- ica(v, gca, sm, vca, vm) = gca * minf(v, sm, vm) * (v - vca)
- ik(v, gk, n, vk) = gk * n * (v - vk)
- ikca(v, gkca, vk, w) = gkca * w * (v - vk)
- ikatp(v, a, gkatp, vk) = gkatp * a * (v - vk)
- iir(v, gir, nir, rir, vir) = gir * nir * rir * (v - vir)
- minf(v, sm, vm) = 1 / (1 + exp((vm - v) / sm))
- ninf(v, sn, vn) = 1 / (1 + exp((vn - v) / sn))
- ainf(c, r, sa) = 1 / (1 + exp((r - c) / sa))

Parameters
v = -60; c = 0.1; n = 0.01; cer = 100; a = 0.46; nir = 0.008; rir = 0.282; gca = 1000; gkca = 900; gk = 1400; gir = 5; vca = 50
vk = -75; vir = -75; cm = 5300; taun = 16; alpha = 4.5e-06; fcyt = 0.01; kpmca = 0.2; kd = 0.3; vn = -16; vm = -20; sn = 5; sm = 12
kserca = 0.4; dact = 0.35; dinact = 0.4; fer = 0.01; pleak = 0.0005; dip3 = 0.5; vcytver = 5; ip3 = 0; sa = 0.1; r = 0.14; taua = 300000; tstim = 30000